RAD5 (DNA helicase RAD5)
Saccharomyces cerevisiae, UbiBrowser, known E3 ligase substrates

E3 family: RING

Substrates (1):
- POL30 (proliferating cell nuclear antigen): PMID 22199232
